Mannitol
Bos taurus, Comparative Toxicogenomics Database, MeSH D008353

Mannitol results in decreased uptake of protein:
- ALB (PMID 10581208)

Interactions in context:
- Mannitol inhibits the reaction [Paraquat analog results in increased degradation of ALB protein] (PMID 12167315)
